Pcdhgc5 (MGI:MGI:1935205)
GO-CAM causal activity model. Organism: Mus musculus.

Annotated activities:
- Pcdhgc5 acts causally upstream of or within synapse organization (occurs in spinal cord) [genetic interaction: PMID 22884324]
- Pcdhgc5 has no recorded molecular function [no data found: GO_REF:0000015]
- Pcdhgc5 acts causally upstream of or within negative regulation of neuron apoptotic process (occurs in cerebral cortex GABAergic interneuron; occurs in neocortex) [genetic interaction: PMID 32633719]
Other statements:
- Pcdhgc5 (located in membrane) [direct assay: PMID 15347688]
- negative regulation of neuron apoptotic process (occurs in neocortex) [genetic interaction: PMID 32633719]